Skin element

Organism: Bacillus subtilis 168
Source: SubtiWiki functional category

Genes and their functions:
- arsB (BSU_25790): detoxification of arsenate and arsenite
- arsC (BSU_25780): detoxification of arsenate
- arsR (BSU_25810): regulation of As (III) efflux
- cwlA (BSU_25900): minor autolysin
- phrE (BSU_25840): control of sporulation initiation
- rapE (BSU_25830): control of sporulation initiation
- sknR (BSU_26350): control of prophage gene expression
- spoIVCA (BSU_25770): excision of the Skin element, creation of the sigK gene
- txpA (BSU_26050): toxin
- yqaB (BSU_26380): unknown
- yqaC (BSU_26370): unknown
- yqaD (BSU_26360): unknown
- yqaF (BSU_26340): unknown
- yqaG (BSU_26320): unknown
- yqaH (BSU_26310): inhibition of DNA replication, sporulation and biofilm formation
- yqaI (BSU_26300): unknown
- yqaJ (BSU_26290): unknown
- yqaK (BSU_26280): unknown
- yqaL (BSU_26270): unknown
- yqaM (BSU_26260): unknown
- yqaN (BSU_26250): unknown
- yqaO (BSU_26240): unknown
- yqaP (BSU_26230): unknown
- yqaQ (BSU_26220): unknown
- yqaR (BSU_26210): unknown
- yqaS (BSU_26200): unknown
- yqaT (BSU_26190): unknown
- yqbA (BSU_26180): unknown
- yqbB (BSU_26170): unknown
- yqbC (BSU_26160): unknown
- yqbD (BSU_26150): unknown
- yqbE (BSU_26140): unknown
- yqbF (BSU_26130): unknown
- yqbG (BSU_26120): unknown
- yqbH (BSU_26110): unknown
- yqbI (BSU_26100): unknown
- yqbJ (BSU_26090): unknown
- yqbK (BSU_26075): unknown
- yqbM (BSU_26060): unknown
- yqbN/1 (BSU_26039): unknown
- yqbN/2 (BSU_26040): unknown
- yqbO (BSU_26030): unknown
- yqbP (BSU_26020): unknown
- yqbQ (BSU_26010): unknown
- yqbR (BSU_26000): unknown
- yqbS (BSU_25990): unknown
- yqbT (BSU_25980): unknown
- yqcA (BSU_25970): unknown
- yqcB (BSU_25960): unknown
- yqcC (BSU_25950): unknown
- yqcD (BSU_25940): unknown
- yqcE (BSU_25930): unknown
- yqcF (BSU_25870): inhibition of the cytotoxic activity of yqcG
- yqcG (BSU_25860): eliminates defective cells from developing biofilms
- yqcI (BSU_25820): unknown
- yqcK (BSU_25800): unknown
- yqdA (BSU_26330): unknown
- yqxG (BSU_25920): unknown
- yqxH (BSU_25910): export of the phage murein hydrolases
- yqxI (BSU_25890): unknown
- yqxJ (BSU_25880): unknown
- yqzI (BSU_25850): unknown
- yqzN (BSU_26089): unknown
- yqzO (BSU_26259): unknown

Parent categories: Prophages and mobile genetic elements > Prophages
